Glycan: (GlcNAc)1 (Ino-P)1
KEGG glycan G00143

[Properties]
* Mass: 203.2 (Ino-P)
* Composition: (GlcNAc)1 (Ino-P)1

[Pathways]
* Glycosylphosphatidylinositol (GPI)-anchor biosynthesis (map00563)
* Metabolic pathways (map01100)

[Modules]
* GPI-anchor biosynthesis, core oligosaccharide (M00065)

[Cross-references]
* CCSD
* GlyTouCan: G68544GH
* JCGGDB: JCGG-STR008690
